MNXR95023: 4-Hydroxy-L-threonine kinase

Reaction: 4-hydroxy-L-threonine + ATP = H(+) + ADP + 4-(phosphooxy)-L-threonine
Mass and charge balanced.
Compounds:
- 4-hydroxy-L-threonine (MNXM1802; chebi:60904), C4H9NO4, charge 0, SMILES [NH3+][C@H](C(=O)[O-])[C@H](O)CO
- ATP (MNXM3; chebi:30616), C10H12N5O13P3, charge -4, SMILES NC1=NC=NC2=C1N=CN2[C@@H]1O[C@H](COP(=O)([O-])OP(=O)([O-])OP(=O)([O-])[O-])[C@@H](O)[C@H]1O
- H(+) (MNXM1; mnx:PROTON), H, charge 1, SMILES [H+]
- ADP (MNXM40333; chebi:456216), C10H12N5O10P2, charge -3, SMILES NC1=NC=NC2=C1N=CN2[C@@H]1O[C@H](COP(=O)([O-])OP(=O)([O-])[O-])[C@@H](O)[C@H]1O
- 4-(phosphooxy)-L-threonine (MNXM759; chebi:58452), C4H8NO7P, charge -2, SMILES [NH3+][C@H](C(=O)[O-])[C@H](O)COP(=O)([O-])[O-]
EC numbers: 2.7.1; 2.7.1.-

The same reaction in each source database:
- BiGG 4HTHRK (4-Hydroxy-L-threonine kinase): ADP C10H12N5O10P2 + H+ + O-Phospho-4-hydroxy-L-threonine = 4-Hydroxy-L-threonine + ATP C10H12N5O13P3
- MetaCyc RXN0-6564: 4-hydroxy-L-threonine + ATP => H+ + 4-phosphooxy-L-threonine + ADP
- Rhea 28787: 4-hydroxy-L-threonine + ATP = 4-(phosphooxy)-L-threonine + ADP + H(+)
- ModelSEED rxn26436 (4-hydroxythreonine kinase; RXN0-6564.c): ATP + 4-Hydroxy-L-threonine = ADP + H+ + 4-(Phosphonooxy)-L-threonine
